coformycin, formycin A biosynthetic gene cluster from Nocardia interforma ATCC 21072 (MIBiG BGC0002039)

Organism: Nocardia interforma ATCC 21072 (NCBI taxon 1311815)
Biosynthetic class: other
Locus: KY682079.1, positions 1-30309
Annotation: completeness unknown, quality questionable.

Compounds
- coformycin: SMILES OC[C@H]1O[C@@H](N2C=NC3=C2NC=NC[C@H]3O)[C@H](O)[C@@H]1O; bioactivity: antifungal at 16.0 µg/mL, cytotoxic, antiviral; database ids npatlas:NPA032755, pubchem:25447
- formycin A: SMILES C1=NC2=C(NN=C2C(=N1)N)[C@H]3[C@@H]([C@@H]([C@H](O3)CO)O)O; bioactivity: antiviral; database ids pubchem:447199

Genes, in cluster order
- orf-1 (AVW82896.1; 145 aa, - strand): hypothetical protein
- focS (AVW82897.1; 528 aa, - strand): fumarate reductase/succinate dehydrogenase. predicted role: biosynthetic, additional; domains DAO
- focE (AVW82898.1; 312 aa, + strand): putative monooxygenase. predicted role: biosynthetic, additional
- focD (AVW82899.1; 444 aa, + strand): putative monooxygenase. predicted role: biosynthetic, additional
- focG (AVW82900.1; 279 aa, + strand): transcriptional regulator
- focR (AVW82901.1; 351 aa, - strand): glycine/D-amino acid oxidase. predicted role: biosynthetic, additional; domains DAO
- focM (AVW82902.1; 413 aa, + strand): phosphoribosylglycinamide synthetase. predicted role: biosynthetic, additional; domains ATP-grasp
- focL (AVW82903.1; 393 aa, + strand): saccharopine dehydrogenase
- focK (AVW82904.1; 436 aa, + strand): L-lysine N6-monooxygenase. predicted role: biosynthetic, additional
- focJ (AVW82905.1; 668 aa, + strand): methionine-tRNA ligase. predicted role: biosynthetic, additional; domains MannoseP_isomer, MetRS-like
- focI (AVW82906.1; 433 aa, + strand): aminotransferase. predicted role: biosynthetic, additional; domain order Aminotran_3
- foc1 (AVW82907.1; 242 aa, + strand): SAICAR synthetase
- foc2 (AVW82908.1; 231 aa, + strand): short chain dehydrognase. predicted role: biosynthetic, additional; domain order PKS_KR
- foc3 (AVW82909.1; 257 aa, + strand): hydrolase. predicted role: biosynthetic, additional
- foc4 (AVW82910.1; 290 aa, + strand): ATP phosphoribosyltransferase
- focF (AVW82911.1; 334 aa, - strand): phosphoglycerate dehydrogenase. predicted role: biosynthetic, additional; domains 2-Hacid_dh_C
- focU (AVW82912.1; 407 aa, + strand): phthalate 4,5-dioxygenase
- focA (AVW82913.1; 426 aa, + strand): adenylosuccinate synthetase
- focH (AVW82914.1; 187 aa, + strand): AICAR transformylase
- focQ (AVW82915.1; 387 aa, - strand): amidohydrolase
- focN (AVW82916.1; 233 aa, + strand): putative HAD superfamily hydrolase. predicted role: biosynthetic, additional
- foc5 (AVW82917.1; 394 aa, - strand): MFS transporter. predicted role: transport
- focB (AVW82918.1; 480 aa, - strand): adenylosuccinate lyase. predicted role: biosynthetic, additional
- focT (AVW82919.1; 341 aa, - strand): Beta-ribofuranosylaminobenzene 5'-phosphate synthase
- focC (AVW82920.1; 294 aa, - strand): SAICAR synthetase
- focX (AVW82921.1; 288 aa, + strand): 6-phosphofructokinase
- focP (AVW82922.1; 205 aa, + strand): NUDIX hydrolase
- Orf_1 (AVW82923.1; 156 aa, - strand): flavin reductase. predicted role: biosynthetic, additional

References: PMID 31676476, doi:10.1128/AEM.01971-19, doi:10.1128/aac.42.6.1424, PMID 667833, doi:10.1016/j.bmc.2022.116613